Pathway figure: Exosomal circ-CBLB promotes M1 macrophage polarization in rheumatoid arthritis through the TLR3-TRAF3 signaling axis
Paper: Exosome circ-CBLB promotes M1 macrophage polarization in rheumatoid arthritis through the TLR3/TRAF3 signaling axis. Mengyu Zhang, et al. Front Immunol. 2025;16(NA). PMC12310475, F9
Automatic matches of the figure's words to Homo sapiens gene names (unchecked): TLR3, TRAF3, TBK1, IRF3

Caption: Exosomal circ-CBLB promotes M1 macrophage polarization in rheumatoid arthritis through the TLR3-TRAF3 signaling axis. RA-FLS secrete exosomes (small circular vesicles), which contain circ-CBLB (the highlighted circ-RNA molecule within the exosome). Exosomes are important in intercellular communication, transporting a variety of biomolecules between cells. The exosomes containing circ-CBLB are taken up by M0 macrophages, undifferentiated macrophages that can undergo polarization to the pro-inflammatory M1 phenotype or anti-inflammatory M2 phenotype depending on the stimuli they receive. When taken up by the M0 macrophages, circ-CBLB activates the TLR3 pathway. TLR3 is a pattern recognition receptor that senses the presence of viral double-stranded RNA and other nucleic acid-containing pathogens. In this case, it recognizes the exosomal circ-CBLB. Activation of TLR3 leads to the recruitment and activation of TRIF, a key adaptor molecule in the TLR3 signaling cascade. TRIF then activates TRAF3, an important downstream component of the TLR pathway. TRAF3 subsequently activates TBK1 and IRF3. Activation of the TLR3-TRAF3 signaling axis ultimately drives polarization of M0 macrophages to the M1 phenotype. M1 macrophages are characterized by their pro-inflammatory function, and secrete cytokines such as TNF-α, IL-6, and other inflammatory mediators. These cytokines contribute to the chronic inflammation and joint destruction seen in rheumatoid arthritis. Further secretion of cytokines by the M1 macrophages can stimulate the RA-FLS, creating a positive feedback loop that exacerbates the inflammatory state in the joint tissue. This continuous cycle of inflammation and cell-cell communication is central to the pathogenesis of rheumatoid arthritis
